Pathway: Siderophore biosynthesis
Organism: Mus musculus (Mouse)

Class: Siderophore biosynthesis

Member: Dehydrogenase/reductase SDR family member 6, gene Bdh2, UniProt Q8JZV9, EC 1.1.1.-, 1.1.1.30, 1.1.1.104
  4-oxo-L-proline + NADH + H(+) => cis-4-hydroxy-L-proline + NAD(+) [RHEA:13601]
  (R)-3-hydroxybutanoate + NAD(+) = acetoacetate + NADH + H(+) [RHEA:20521]
  Location: Cytoplasm
  Function: NAD(H)-dependent dehydrogenase/reductase with a preference for cyclic substrates (By similarity). Catalyzes stereoselective conversion of 4-oxo-L-proline to cis-4-hydroxy-L-proline, likely a detoxification mechanism for ketoprolines (By similarity). Mediates the formation of 2,5-dihydroxybenzoate (2,5-DHBA), a siderophore that chelates free cytoplasmic iron and associates with LCN2, thereby regulating iron transport and homeostasis while protecting cells against free radical-induced oxidative stress. The iron-siderophore complex is imported into mitochondria, providing an iron source for mitochondrial metabolic processes in particular heme synthesis (PubMed:20550936, PubMed:24777603, PubMed:24863067). May act as a 3-hydroxybutyrate dehydrogenase (By similarity).
  Function: (Microbial infection) May play a role in susceptibility to bacterial infection by providing an assimilable source of iron that is exploited by pathogenic bacteria. Host iron-siderophore complexes can be used by bacteria to promote their own growth and pathogenicity.
  Evidence for the pathway: experimental (PMID:20550936, PMID:24863067)
